LINC01231 (Homo sapiens): relations recorded in Comparative Toxicogenomics Database

LINC01231 is affected by aflatoxin B1 [PMID 30157460].